A KEGG ortholog group

Reactions catalysed:
  ATP <=> 3',5'-Cyclic AMP + Diphosphate (R00089)
  GTP <=> 3',5'-Cyclic GMP + Diphosphate (R00434)

Pathways:
  Purine metabolism (map00230)
  Metabolic pathways (map01100)

Functional classification:
  Enzymes > 4. Lyases > 4.6  Phosphorus-oxygen lyases > 4.6.1  Phosphorus-oxygen lyases (only sub-subclass identified to date) > 4.6.1.1  adenylate cyclase

The ortholog described above: adenylate cyclase, class 2
KEGG ortholog K05873
Symbol: cyaB
EC: 4.6.1.1

Cross-references:
  COG: COG1437
  GO: 0004016
